Type: protein
Organism: Homo sapiens

Targets:
- [this protein] up-regulates CDK14 by binding. PMID 20059949
- [this protein] is a component of CyclinY/CDK14 (complex). PMID 19524571
- [this protein] is a component of CyclinY/CDK16 (complex). PMID 30992425

Regulator: CCNY
Identifier: Q8ND76
Protein name: Cyclin-Y